ARHGEF17 (Rho guanine nucleotide exchange factor (GEF) 17)
Signalling relations curated in SPIKE. Organism: Homo sapiens.

- Member of: ARHGEFs (family)
- Interacts with: SFN [PMID 15778465]